Reaction: (4S)-4-hydroxy-2-oxoheptanedioate = succinate semialdehyde + pyruvate
Mass and charge balanced.
Compounds:
- (4S)-4-hydroxy-2-oxoheptanedioate (MNXM1371234; chebi:87522), C7H8O6, charge -2, SMILES O=C([O-])CC[C@H](O)CC(=O)C(=O)[O-]
- succinate semialdehyde (MNXM172; chebi:57706), C4H5O3, charge -1, SMILES O=CCCC(=O)[O-]
- pyruvate (MNXM23; chebi:15361), C3H3O3, charge -1, SMILES CC(=O)C(=O)[O-]

The same reaction in each source database:
- KEGG: 4-Hydroxy-2-oxo-heptanedioate <=> Succinate semialdehyde + Pyruvate
- MetaCyc: (4S)-4-hydroxy-2-oxoheptanedioate => succinate semialdehyde + pyruvate
- Rhea: 4-hydroxy-2-oxoheptanedioate = succinate semialdehyde + pyruvate
- SABIO-RK: Pyruvate + Succinate semialdehyde = 4-Hydroxy-2-oxo-heptandioate
- ModelSEED: 4-Hydroxy-2-ketopimelate = Pyruvate + 4-Oxobutanoate
- ModelSEED: Pyruvate + 4-Oxobutanoate = 2,4-Dihydroxyhept-2-enedioate

Names: 4-hydroxy-2-oxo-heptandioate succinate-semialdehyde-lyase (pyruvate-forming); 4-hydroxy-2-oxo-heptandioate succinate semialdehyde-lyase (pyruvate-forming); 4-hydroxy-2-oxo-heptandioate succinate semialdehyde-lyase; R01645; R01647; 2,4-dihydroxyhept-2-ene-1,7-dioic acid aldolase; 2,4-dihydroxyhept-2-enedioate succinate-semialdehyde-lyase (pyruvate-forming); 4-hydroxy-2-oxoheptanedioate aldolase
EC numbers: 4.1.2; 4.1.2.-; 4.1.2.52 (4-hydroxy-2-oxoheptanedioate aldolase)
Source identifiers: KEGG R01645, MetaCyc 4-HYDROXY-2-KETOPIMELATE-LYSIS-RXN, Rhea 25788, SABIO-RK 1783, ModelSEED rxn01202, ModelSEED rxn01203
MetaNetX MNXR198103
